Curated chemical-gene interactions, Comparative Toxicogenomics Database
Organism: Sus scrofa

Effects on cell and tissue processes:
- [Bungarotoxins affects metabolic process] which results in decreased abundance of the compound, in Serum (PMID 34343594)

Compound: 1,2-oleoylphosphatidylcholine (MeSH C017251)
